A KEGG ortholog group

Functional classification:
  KEGG Orthology (KO) > Brite Hierarchies > Protein families: metabolism > Peptidases and inhibitors
  KEGG Orthology (KO) > Brite Hierarchies > Protein families: genetic information processing > DNA repair and recombination proteins
  Peptidases and inhibitors > Metallo peptidases > Family M80
  DNA repair and recombination proteins > Eukaryotic type > DSBR (double strand breaks repair) > HR (homologous recombination) > Other HR factors

The ortholog described above: DNA-dependent metalloprotease WSS1
KEGG ortholog K22685
Symbol: WSS1
EC: 3.4.24.-

Genes in model organisms:
  Saccharomyces cerevisiae (budding yeast): WSS1
  Arabidopsis thaliana (thale cress): AT1G55915
  Oryza sativa japonica (Japanese rice): 4340366

References:
  O'Neill BM et al. Coordinated functions of WSS1, PSY2 and TOF1 in the DNA damage response. Nucleic Acids Res 32:6519-30 (2004) PMID:15598824
  Stingele J et al. A DNA-dependent protease involved in DNA-protein crosslink repair. Cell 158:327-338 (2014) PMID:24998930
